Signalling family: Signaling by Glycine
Organism: Homo sapiens
Source: CellPhoneDB v5

Ligand -> receptor pairs (+ joins subunits):
1. Glycine (made or released through SLC6A5+SHMT1) -> GLRA1+GLRB (ligand-receptor)
2. Glycine (made or released through SLC6A5+SHMT1) -> GLRA2 (ligand-receptor)
3. Glycine (made or released through SLC6A9+SHMT1) -> GLRA1+GLRB (ligand-receptor)
4. Glycine (made or released through SLC6A9+SHMT1) -> GLRA2 (ligand-receptor)
5. Glycine (made or released through SLC6A5+SHMT2) -> GLRA1+GLRB (ligand-receptor)
6. Glycine (made or released through SLC6A5+SHMT2) -> GLRA2 (ligand-receptor)
7. Glycine (made or released through SLC6A9+SHMT2) -> GLRA1+GLRB (ligand-receptor)
8. Glycine (made or released through SLC6A9+SHMT2) -> GLRA2 (ligand-receptor)

Ligand-side genes: SHMT1 (Serine hydroxymethyltransferase, cytosolic); SHMT2 (Serine hydroxymethyltransferase, mitochondrial); SLC6A5 (Sodium- and chloride-dependent glycine transporter 2); SLC6A9 (Sodium- and chloride-dependent glycine transporter 1)
Receptor genes: GLRA1 (Glycine receptor subunit alpha-1); GLRA2 (Glycine receptor subunit alpha-2); GLRB (Glycine receptor subunit beta)